shenqui-wan
Mus musculus, Comparative Toxicogenomics Database, MeSH C484999

Interactions in context:
- shenqui-wan inhibits the reaction [Adenine results in increased expression of ACTA2 protein] (PMID 37245874)
- shenqui-wan inhibits the reaction [Adenine results in decreased expression of AQP1 protein] (PMID 37245874)
- shenqui-wan inhibits the reaction [Adenine results in decreased expression of CDH1 protein] (PMID 37245874)
- shenqui-wan inhibits the reaction [Adenine results in increased expression of VIM protein] (PMID 37245874)

Effects on cell and tissue processes:
- shenqui-wan inhibits the reaction [Adenine results in increased collagen fibril organization], in Kidney (PMID 37245874)
- shenqui-wan inhibits the reaction [Adenine results in increased epithelial to mesenchymal transition], in Kidney (PMID 37245874)
